L-proline biosynthesis in Paracidovorax citrulli (strain AAC00-1) (Acidovorax citrulli)

Class: Amino-acid biosynthesis

Sub-pathway: L-glutamate 5-semialdehyde from L-glutamate
Step 1 of 2: Glutamate 5-kinase, gene proB (Aave_3672), UniProt A1TTD2, EC 2.7.2.11
  L-glutamate + ATP = L-glutamyl 5-phosphate + ADP [RHEA:14877]
  Location: Cytoplasm
  Evidence for the pathway: by sequence model
Step 2 of 2: Gamma-glutamyl phosphate reductase, gene proA (Aave_4545), UniProt A1TVU4, EC 1.2.1.41
  L-glutamate 5-semialdehyde + phosphate + NADP(+) = L-glutamyl 5-phosphate + NADPH + H(+) [RHEA:19541]
  Location: Cytoplasm
  Evidence for the pathway: by sequence model
